CellML model, repository biosimulations/biosimulations-physiome: Weinstein_1995_NHE3

Publication: PMID 7658195

Na/H antiporter ion transport kidney proximal tubule renal

Component concentrations
  values: Na_ext = 0.1 mM, Na_int = 0 mM, H_int = 0.001 mM, NH4_ext = 0 mM, NH4_int = 0 mM, pH_ext = 6
  d(pH_ext)/dtime = 2
  H_ext = 1000 * 10^(-pH_ext)
Component fluxes
  plot_a = (-J_NHE3_Na) / J_NHE3_Na_Max
  plot_b = 1 / plot_a